Clobazam
Homo sapiens, Comparative Toxicogenomics Database, MeSH D000078306

Interactions in context:
- [Clobazam co-treated with Phenytoin] results in increased expression of [F2 protein binds to SERPINC1 protein] (PMID 16376047)
- [Clobazam co-treated with Phenytoin] results in increased expression of SELE protein (PMID 16376047)

Effects on cell and tissue processes:
- Clobazam affects xenobiotic metabolic process (PMID 25745819)
